Reaction: (S)-2,3-Epoxysqualene <-> Triterpenoid (SABIO-RK)
Pathways: Ubiquinone and other terpenoid-quinone biosynthesis
KEGG Reaction: R03201